DCTN2 (dynactin 2 (p50))
Signalling relations curated in SPIKE. Organism: Homo sapiens.

Interacts with: MARCKSL1 (IP) [PMID 16189514]; DISC1 (Y2H) [PMID 17043677, 17145710]; GRB2 (Y2H) [PMID 20936779]; GNAO1 (IP) [PMID 16169070]; GADD45A (IP) [PMID 16189514]; GOLM1 (IP) [PMID 16169070]; IKBKE (Y2H) [PMID 17145710, 17353931]